Caption: The synthetic pathway for the preparation of 1-3. Compound 4 is a contaminating species in each reaction mixture.
Paper: N3-ligated Nickel(II) Diketonate Complexes: Synthesis, Characterization and Evaluation of O2 Reactivity. Josiah G.D. Elsberg, et al. Dalton Trans. ;49(22):7564-7575. PMC7744241, SF4
Pathway figure: N3-ligated Nickel(II) Diketonate Complexes: Synthesis, Characterization and Evaluation of O2 Reactivity
